# L-asparagine permease
KEGG ortholog K11738
Symbol: ansP

Functional classification:
* KEGG Orthology (KO) > Brite Hierarchies > Protein families: signaling and cellular processes > Transporters
* Transporters > Other transporters > Electrochemical potential-driven transporters

Genes in model organisms:
* Escherichia coli K-12 MG1655: ansP
* Mycobacterium tuberculosis H37Rv: ansP2, ansP1

Cross-references:
* COG: COG1113
* TC: 2.A.3.1.8

References:
* Jack DL et al. The amino acid/polyamine/organocation (APC) superfamily of transporters specific for amino acids, polyamines and organocations. Microbiology 146 ( Pt 8):1797-814 (2000) PMID:10931886
* Jennings MP et al. Cloning and molecular analysis of the Salmonella enterica ansP gene, encoding an L-asparagine permease. Microbiology 141 ( Pt 1):141-6 (1995) PMID:7894705
